Drug: Gemcitabine (USAN/INN)
KEGG drug D02368

Properties:
- Formula: C9H11F2N3O4
- Exact mass: 263.0718
- Mol weight: 263.20

Efficacy:
- Antineoplastic, Antimetabolite

Targets:
- RRM1

Pathways of the targets:
- Purine metabolism (hsa00230)
- Pyrimidine metabolism (hsa00240)

Class:
- Antineoplastic
- DG02018  Antimetabolite
- DG01958  Nucleic acid derivative, antineoplastic
- DG01439  Arabinofuranosyl type antineoplastic

Classification:
- Anatomical Therapeutic Chemical (ATC) classification > L ANTINEOPLASTIC AND IMMUNOMODULATING AGENTS > L01 ANTINEOPLASTIC AGENTS > L01B ANTIMETABOLITES > L01BC Pyrimidine analogues > L01BC05 Gemcitabine
- Drug groups > Antineoplastic > DG02018  Antimetabolite > DG01958  Nucleic acid derivative, antineoplastic > DG01439  Arabinofuranosyl type antineoplastic > DG00688  Gemcitabine
- Target-based classification of drugs > Enzymes > Oxidoreductases (EC1) > Ribonucleoside-diphosphate reductase > RRM1

Comment:
- Same as: C07650
- ATC code: L01BC05
- Chemical structure group: DG00688
- Product (DG00688): D01155<JP/US>

Cross-references:
- CAS: 95058-81-4
- PubChem: 7849427
- PDB-CCD: GEO[PDBj]
- LigandBox: D02368
- NIKKAJI: J357.909C
